A mathematical model (Homo sapiens)


Species
- M_1 [plasma]: symbol M_1; initial 0; CHEBI:50211
- M_2 [liver]: symbol M_2; initial 0; CHEBI:50211
- M_3 [other]: symbol M_3; initial 0; CHEBI:50211
- M_1^* [plasma tracer]: symbol M_1_0; initial 1; CHEBI:50211
- M_2^* [liver tracer]: symbol M_2_0; initial 0; CHEBI:50211
- M_3^* [other tracer]: symbol M_3_0; initial 0; CHEBI:50211

Reactions
1. u_2: (nothing) => M_2 [liver]
   rate = U_2
2. l_1_2: M_2 [liver] => M_1 [plasma]
   rate = L_1_2 * M_2
3. l_2_1: M_1 [plasma] => M_2 [liver]
   rate = L_2_1 * M_1
4. l_3_1: M_1 [plasma] => M_3 [other]
   rate = L_3_1 * M_1
5. l_1_3: M_3 [other] => M_1 [plasma]
   rate = L_1_3 * M_3
6. w_3: M_3 [other] => (nothing)
   rate = W_3 * M_3
7. l_1_2_0: M_2^* [liver tracer] => M_1^* [plasma tracer]
   rate = L_1_2 * M_2_0
8. l_2_1_0: M_1^* [plasma tracer] => M_2^* [liver tracer]
   rate = L_2_1 * M_1_0
9. l_3_1_0: M_1^* [plasma tracer] => M_3^* [other tracer]
   rate = L_3_1 * M_1_0
10. l_1_3_0: M_3^* [other tracer] => M_1^* [plasma tracer]
   rate = L_1_3 * M_3_0
11. w_3_0: M_3^* [other tracer] => (nothing)
   rate = W_3 * M_3_0

Rules and equations
- T_1 = M_1 / U_2
- T_2 = M_2 / U_2
- T_3 = M_3 / U_2
- T = T_1 + T_2 + T_3

Parameters
EXPERIMENT = 1; U_2 = 5.97902 umol per day; L_1_2 = 0.0151 per day; L_2_1 = 1.74 per day; L_3_1 = 2.68 per day; L_1_3 = 0.264 per day; W_3 = 0.203 per day; t_1 day; t_2 day; t_3 day

Initial assignments
- L_1_2 = {0.0151 if EXPERIMENT = 0; 0.0205 if EXPERIMENT = 1; 0.0164 if EXPERIMENT = 2; 0.0102 if EXPERIMENT = 3}
- L_2_1 = {1.74 if EXPERIMENT = 0; 2.01 if EXPERIMENT = 1; 1.65 if EXPERIMENT = 2; 1.58 if EXPERIMENT = 3}
- L_1_3 = {0.264 if EXPERIMENT = 0; 0.154 if EXPERIMENT = 1; 0.416 if EXPERIMENT = 2; 0.287 if EXPERIMENT = 3}
- W_3 = {0.203 if EXPERIMENT = 0; 0.331 if EXPERIMENT = 1; 0.147 if EXPERIMENT = 2; 0.169 if EXPERIMENT = 3}
- t_1 = 1 / (L_2_1 + L_3_1)
- t_2 = 1 / L_1_2
- t_3 = 1 / (L_1_3 + W_3)

This is Green and Green, 1994 (BioModels MODEL2403010001).

Organism: Homo sapiens
Publication: doi:10.1201/9781482277562-20
Annotated as: GO:0006776

"Dynamics and control of plasma retinol" by Mike and Joanne Green (1994)
mg was converted to μmol using the molecular weight of retinol: 286 g/mol
The model includes a helper parameter EXPERIMENT. Setting EXPERIMENT=0 simulates Figure 2, EXPERIMENT=1 simulates Subject 1, EXPERIMENT=2 simulates Subject 2, EXPERIMENT=3 simulates Subject 3.